Abl1: innate immunity interactions
Curated in InnateDB. Organism: Mus musculus.

Abl1 interacts with Jun (physical association). anti tag coimmunoprecipitation, epithelial cell of lung, non-small cell lung cancer cell line, PMID 19818398
Syk physically interacts with Abl1 (physical interaction). gst pull down, B cell, B-lymphoma cell line, PMID 7797565